Operon: ydeJ
Organism: Escherichia coli K-12 MG1655
Source: RegulonDB 14.5
Location: 1624773-1625291, forward strand
Promoter sequences: the transcription start is the capital letter

Genes in order:
1. ydeJ (b1537): PF02464 family protein YdeJ

Transcription units:
- ydeJ, from promoter ydeJp (sigma70), start -85 from ydeJ, sequence atttaactcactaaagttaagaagattgaaaagtcttaaacatattttcagaataatcggAtttatatgtttgaaaattat; activated by FNR. Weak evidence.
